Compound: Dibenz[a,h]anthracene
KEGG compound C14325
Also called: 1,2:5,6-Dibenzanthracene

Properties
* Formula: C22H14
* Exact mass: 278.1096
* Mol weight: 278.3466

Cross-references
* CAS: 53-70-3
* PubChem: 17395325
* ChEBI: 35299
* NIKKAJI: J2.797I
